One subsystem of Curated model of A. baumannii AB5075 (BioModels MODEL2406250009), a genome-scale metabolic model of Acinetobacter baumannii AB5075: 7 reactions and 10 genes.
The model assigns no subsystems; reactions are grouped by the KEGG pathway of their KEGG reaction, so a group may be only a fragment of its pathway.

1. 4-Coumarate:Coa Ligase (AMP-Forming), EC 6.2.1.12
   ATP + Coenzyme A + Trans 4 Hydroxycinnamate -> AMP + Diphosphate + P coumaroyl CoA  (cytosol)
   Genes: ABUW_2780

2. Chorismate pyruvate lyase, EC 4.1.3.40
   Chorismate -> 4-Hydroxybenzoate + Pyruvate  (cytosol)
   Genes: ABUW_1208

3. Hydroxybenzoate octaprenyltransferase, EC 2.5.1.39
   4-Hydroxybenzoate + All-trans-Octaprenyl diphosphate -> 3-Octaprenyl-4-hydroxybenzoate + Diphosphate  (cytosol)
   Genes: ABUW_1209

4. Octaprenyl-hydroxybenzoate decarboxylase, EC 4.1.1.98
   3-Octaprenyl-4-hydroxybenzoate + H+ -> 2-Octaprenylphenol + CO2  (cytosol)

5. Isochorismate synthase, EC 5.4.4.2
   Chorismate <-> Isochorismate  (cytosol)
   Genes: ABUW_1188

6. Tyrosine transaminase, EC 2.6.1.1, 2.6.1.5, 2.6.1.57, 2.6.1.9
   2-Oxoglutarate + L-Tyrosine <-> 3-(4-Hydroxyphenyl)pyruvate + L-Glutamate  (cytosol)
   Genes: ABUW_1715 or ABUW_0202 or ABUW_0110 or ABUW_1043 or ABUW_3810

7. 4 Hydroxyphenylpyruvateoxygen oxidoreductase, EC 1.13.11.27
   3-(4-Hydroxyphenyl)pyruvate + O2 -> CO2 + Homogentisate  (cytosol)
   Genes: ABUW_0066

Genes: ABUW_0066, ABUW_2780, ABUW_1208, ABUW_1209, ABUW_1188, ABUW_1715, ABUW_0202, ABUW_0110, ABUW_1043, ABUW_3810

Subsystem: Ubiquinone and other terpenoid-quinone biosynthesis